hsa-miR-378c
Homo sapiens, DIANA-TarBase

Experimentally supported targets (82):
- ADNP2 (ADNP homeobox 2)
- AFF4 (ALF transcription elongation factor 4)
- AHNAK (AHNAK nucleoprotein)
- APLP2 (amyloid beta precursor like protein 2)
- ATRNL1 (attractin like 1)
- BCL2 (BCL2 apoptosis regulator)
- BCL2L11 (BCL2 like 11)
- C2orf72 (chromosome 2 open reading frame 72)
- CBLL1 (Cbl proto-oncogene like 1)
- CCDC88C (coiled-coil and HOOK domain protein 88C)
- CCNI2 (cyclin I family member 2)
- CDK6 (cyclin dependent kinase 6)
- CRKL (CRK like proto-oncogene, adaptor protein)
- CYFIP1 (cytoplasmic FMR1 interacting protein 1)
- DEPDC5 (DEP domain containing 5, GATOR1 subcomplex subunit)
- DHFR2 (dihydrofolate reductase 2)
- DIPK2A (divergent protein kinase domain 2A)
- DNAJC1 (DnaJ heat shock protein family (Hsp40) member C1)
- DNM2 (dynamin 2)
- DYNC1H1 (dynein cytoplasmic 1 heavy chain 1)
- FBXW7 (F-box and WD repeat domain containing 7)
- FCSK (fucose kinase)
- FMN1 (formin 1)
- G3BP2 (G3BP stress granule assembly factor 2)
- GALNT10 (polypeptide N-acetylgalactosaminyltransferase 10)
- GAPVD1 (GTPase activating protein and VPS9 domains 1)
- GFM1 (G elongation factor mitochondrial 1)
- GFOD1 (Gfo/Idh/MocA-like oxidoreductase domain containing 1)
- GLS (glutaminase)
- GPRASP2 (G protein-coupled receptor associated sorting protein 2)
- H2AC8 (H2A clustered histone 8)
- HECA (HECA ribonucleoprotein granule regulator)
- HIVEP1 (HIVEP zinc finger 1)
- IFNAR1 (interferon alpha and beta receptor subunit 1)
- ING3 (inhibitor of growth family member 3)
- JADE3 (jade family PHD finger 3)
- KIZ (kizuna centrosomal protein)
- KLF5 (KLF transcription factor 5)
- LPP (LIM domain containing preferred translocation partner in lipoma)
- MAPK1 (mitogen-activated protein kinase 1)
- MRPL3 (mitochondrial ribosomal protein L3)
- MSI2 (musashi RNA binding protein 2)
- NR3C1 (nuclear receptor subfamily 3 group C member 1)
- OAZ1 (ornithine decarboxylase antizyme 1)
- OGT (O-linked N-acetylglucosamine (GlcNAc) transferase)
- OTULIN (OTU deubiquitinase with linear linkage specificity)
- PCF11 (PCF11 cleavage and polyadenylation factor subunit)
- PIM2 (Pim-2 proto-oncogene, serine/threonine kinase)
- PLEKHA3 (pleckstrin homology domain containing A3)
- PLIN3 (perilipin 3)
- PPP1R15B (protein phosphatase 1 regulatory subunit 15B)
- PPP2R5E (protein phosphatase 2 regulatory subunit B'epsilon)
- PRPSAP2 (phosphoribosyl pyrophosphate synthetase associated protein 2)
- PRR14L (proline rich 14 like)
- PRXL2C (peroxiredoxin like 2C)
- PTEN (phosphatase and tensin homolog)
- PTPN1 (protein tyrosine phosphatase non-receptor type 1)
- PURB (purine rich element binding protein B)
- RAD21 (RAD21 cohesin complex component)
- RAPGEF5 (Rap guanine nucleotide exchange factor 5)
- RBM26 (RNA binding motif protein 26)
- RIT1 (Ras like without CAAX 1)
- RO60 (Ro60, Y RNA binding protein)
- RPL37A (ribosomal protein L37a)
- RPN2 (ribophorin II)
- RPS10-NUDT3 (RPS10-NUDT3 readthrough)
- RPS7 (ribosomal protein S7)
- SCAMP2 (secretory carrier membrane protein 2)
- SDAD1 (SDA1 domain containing 1)
- SECISBP2L (SECIS binding protein 2 like)
- SMARCA2 (SWI/SNF related BAF chromatin remodeling complex subunit ATPase 2)
- SSH2 (slingshot protein phosphatase 2)
- SSR1 (signal sequence receptor subunit 1)
- STARD4 (StAR related lipid transfer domain containing 4)
- TECR (trans-2,3-enoyl-CoA reductase)
- TIMP2 (TIMP metallopeptidase inhibitor 2)
- TNFRSF12A (TNF receptor superfamily member 12A)
- TNFRSF21 (TNF receptor superfamily member 21)
- TSG101 (tumor susceptibility 101)
- TSLIG2 (tRNA splicing ligase complex subunit 2)
- UBN2 (ubinuclein 2)
- ZNF329 (zinc finger protein 329)
